CHGA
Type: protein
Organism: Homo sapiens
Identifier: P10645
Protein name: Chromogranin-A

Curated causal relations that act on it:
- CREB1 (Cyclic AMP-responsive element-binding protein 1) increases the expression of CHGA by transcriptional regulation.
  Evidence (PMID 12456801; Homo sapiens, AGS cell): Recently, binding of specific protein 1 (Sp1) and cAMP response element binding protein (CREB) to a GC-rich element at -92/-62 has been identified as a critical step in gastrin-dependent regulation of the chromogranin A (CgA) gene in gastric epithelial cells. Here we demonstrate that binding of early growth response protein 1 (Egr-1) to the distal part of the -92/-62 site is also required for gastrin-dependent CgA transactivation.
- EGR1 (Early growth response protein 1) increases the expression of CHGA by transcriptional regulation.
  Evidence (PMID 12456801; Homo sapiens, AGS cell): Recently, binding of specific protein 1 (Sp1) and cAMP response element binding protein (CREB) to a GC-rich element at -92/-62 has been identified as a critical step in gastrin-dependent regulation of the chromogranin A (CgA) gene in gastric epithelial cells. Here we demonstrate that binding of early growth response protein 1 (Egr-1) to the distal part of the -92/-62 site is also required for gastrin-dependent CgA transactivation.
- SP1 (Transcription factor Sp1) increases the expression of CHGA by transcriptional regulation.
  Evidence (PMID 12456801; Homo sapiens): Recently, binding of specific protein 1 (Sp1) and cAMP response element binding protein (CREB) to a GC-rich element at -92/-62 has been identified as a critical step in gastrin-dependent regulation of the chromogranin A (CgA) gene in gastric epithelial cells. Here we demonstrate that binding of early growth response protein 1 (Egr-1) to the distal part of the -92/-62 site is also required for gastrin-dependent CgA transactivation.